Curated chemical-gene interactions, Comparative Toxicogenomics Database
Organism: Rattus norvegicus

The compound results in decreased lipidation of protein:
- Cd59b (PMID 27931811)

The compound results in decreased secretion of protein:
- Prl (PMID 20469984)

Interactions in context:
- [the compound co-treated with Thalidomide] results in decreased expression of FGF2 protein (PMID 16327979)
- the compound results in increased mutagenesis of and results in decreased activity of PIGA protein (PMID 27931811)
- [the compound co-treated with Thalidomide] results in decreased expression of VEGFA protein (PMID 16327979)

Effects on cell and tissue processes:
- the compound results in increased apoptotic process, in Pituitary Gland, Cell Line, Tumor (PMID 20469984)
- Dopamine promotes the reaction [the compound results in decreased cell population proliferation], in Brain, Neuroglia, Cell Line, Tumor (PMID 25818600)
- [Dopamine results in increased uptake of the compound] which results in decreased cell population proliferation, in Brain, Neuroglia, Cell Line, Tumor (PMID 25818600)
- the compound promotes the reaction [Dopamine results in decreased cell population proliferation], in Brain, Neuroglia, Cell Line, Tumor (PMID 25818600)
- the compound results in decreased cell population proliferation, in Pituitary Gland, Cell Line, Tumor (PMID 20469984)
- the compound results in decreased cell population proliferation, in Brain, Neuroglia, Cell Line, Tumor (PMID 25818600)
- the compound results in decreased GPI anchor biosynthetic process, in Reticulocytes (PMID 27931811)

Compound: Temozolomide (MeSH D000077204)
